EC 4.2.1.129: squalene--hopanol cyclase

Other names: squalene--hopene cyclase
Class: Lyases (EC 4.-.-.-) > Carbon-oxygen lyases (EC 4.2.-.-) > Hydro-lyases (EC 4.2.1.-)
Reaction catalysed:
- squalene + H2O = hopan-22-ol
Rhea reactions: squalene + H2O = hopan-22-ol (RHEA:16561)
Comments:
- The enzyme produces the cyclization products hopene (cf. EC 5.4.99.17) and hopanol from squalene at a constant ratio of 5:1.
Pathways recorded on its proteins:
- Secondary metabolite biosynthesis; hopanoid biosynthesis (4)

Swiss-Prot proteins (5 in 5 organisms):
- Alicyclobacillus acidocaldarius subsp. acidocaldarius (strain ATCC 27009 / DSM 446 / BCRC 14685 / JCM 5260 / KCTC 1825 / NBRC 15652 / NCIMB 11725 / NRRL B-14509 / 104-IA) (Bacillus acidocaldarius): shc (P33247)
- Bradyrhizobium diazoefficiens (strain JCM 10833 / BCRC 13528 / IAM 13628 / NBRC 14792 / USDA 110): shc (P54924)
- Schizosaccharomyces japonicus (strain yFS275 / FY16936) (Fission yeast): shc1 (B6K412)
- Sinorhizobium fredii (strain NBRC 101917 / NGR234): shc (P55348)
- Zymomonas mobilis subsp. mobilis (strain ATCC 31821 / ZM4 / CP4): shc (P33990)
